# putrescine
Type: metabolite

Targets:
1. Kir2.1 [Kcnj2] (channel blocker, antagonist; pKd 5.1; mouse; PMID 7748552, 8866861)
2. Kir2.3 [KCNJ4] (channel blocker, antagonist; human; PMID 7969496)